Caption: Pathway for GSH and hGSH synthesis in legumes. The two ATP-dependent reactions leading to GSH synthesis are, respectively, the condensation of Glu and Cys to form γEC (catalyzed by γECS) and the addition of Gly to the C terminus of γEC (catalyzed by GSHS). For hGSH synthesis, βAla replaces Gly in the second reaction (catalyzed by hGSHS).
Paper: Glutathione and Homoglutathione Synthetases of Legume Nodules. Cloning, Expression, and Subcellular Localization. Jose F. Moran, et al. Plant Physiol. 2000 Nov;124(3):1381-1392. PMC59235, F1
Pathway figure: Pathway for GSH and hGSH synthesis in legumes
